WFDC10A (Homo sapiens): relations recorded in Comparative Toxicogenomics Database
Pathway Commons computed the links between genes from records about chemicals. Many just mean that two genes share a chemical or a treatment in the cited papers.

WFDC10A is affected by 17beta-estradiol [PMID 31614463]; CGP 52608 [PMID 28238834]; testosterone [PMID 33359661].
WFDC10A is in a complex with RORA.